Organism: Homo sapiens

Regulation collected from pathway and interaction resources:
TNFRSF10B (Tumor necrosis factor receptor superfamily member 10B) activates [this gene product] [BioGRID, CellCall, Cui2007, HINT, HPMR, HPRD, InnateDB, IntAct, Lit-BM-17, Macrophage, Ramilowski2015, SPIKE, Wang; PMID 11094155, 9311998, 10542098, 10549288, 10893238, 10894160, 15110168, 15688023, 19427028, 20097879, 20103630, 21459798, 21525171, 21822306, 22266862, 23678861, 25043603, 9325248, 15766588, 10894161, 16227629, 22585859, 12628743, 9242610, 16189514]
TNFRSF10A (Tumor necrosis factor receptor superfamily member 10A) acts on [this gene product] [CellCall, Cui2007, HINT, HPMR, HPRD, InnateDB, IntAct, Lit-BM-17, Macrophage, Ramilowski2015, SPIKE, Wang; PMID 10894160, 10894161, 19427028, 20103630, 26457518, 15766588, 10549288, 9082980, 9325248, 12628743, 16189514]
FOXO3 (Forkhead box protein O3) activates [this gene product] [ACSN, SPIKE; PMID 10783894, 11094066, 11154281, 11994454, 15509806, 16288288, 17646672, 18644865, 20673124, 12351634]
FOXO1 (Forkhead box protein O1) acts on [this gene product] [ACSN, SPIKE; PMID 10783894, 11094066, 11994454, 15668399, 17646672, 20673124, 12351634]
TNFRSF10C (Tumor necrosis factor receptor superfamily member 10C) inhibits [this gene product] [HINT, HPMR, HPRD, Lit-BM-17, SIGNOR, SPIKE; PMID 20103630, 9325248, 9314565, 9613612]
TNFRSF10D (Tumor necrosis factor receptor superfamily member 10D) inhibits [this gene product] [DIP, HINT, HPMR, HPRD, Lit-BM-17, SIGNOR; PMID 9382840, 20103630, 9430226, 9242610]
IRF1 (Interferon regulatory factor 1) activates [this gene product] [HINT, SPIKE; PMID 15241475, 17617740, 19129219]
TNFRSF11B (Tumor necrosis factor receptor superfamily member 11B) acts on [this gene product] [CellPhoneDB, HPRD, Ramilowski2015; PMID 12221720, 9520411]
Signalling regulators without a cited paper, each activates [this gene product]: PYCARD [Wang]
NFKB1 complex induces transcription of [this gene product] [CytReg, ExTRI, GEREDB, TRRUST; PMID 11544302, 12615723, 17070520, 20150555, 20542572, 21243522]
NFKB1+NFKB2 complex induces transcription of [this gene product] [CytReg, ExTRI, GEREDB, TRRUST; PMID 11544302, 12615723, 17070520, 20150555, 20542572, 21243522]
NFKB1+REL complex induces transcription of [this gene product] [CytReg, ExTRI, GEREDB, TRRUST; PMID 11544302, 12615723, 17070520, 20150555, 20542572, 21243522]
NFKB1+RELA complex induces transcription of [this gene product] [CytReg, ExTRI, GEREDB, TRRUST; PMID 11544302, 12615723, 17070520, 20150555, 20542572, 21243522]
NFKB1+RELB complex induces transcription of [this gene product] [CytReg, ExTRI, GEREDB, TRRUST; PMID 11544302, 12615723, 17070520, 20150555, 20542572, 21243522]
NFKB2 complex induces transcription of [this gene product] [CytReg, ExTRI, GEREDB, TRRUST; PMID 11544302, 12615723, 17070520, 20150555, 20542572, 21243522]
NFKB2+REL complex induces transcription of [this gene product] [CytReg, ExTRI, GEREDB, TRRUST; PMID 11544302, 12615723, 17070520, 20150555, 20542572, 21243522]
NFKB2+RELA complex induces transcription of [this gene product] [CytReg, ExTRI, GEREDB, TRRUST; PMID 11544302, 12615723, 17070520, 20150555, 20542572, 21243522]
NFKB2+RELB complex induces transcription of [this gene product] [CytReg, ExTRI, GEREDB, TRRUST; PMID 11544302, 12615723, 17070520, 20150555, 20542572, 21243522]
REL complex induces transcription of [this gene product] [CytReg, ExTRI, GEREDB, TRRUST; PMID 11544302, 12615723, 17070520, 20150555, 20542572, 21243522]
RELA complex induces transcription of [this gene product] [CytReg, ExTRI, GEREDB, TRRUST; PMID 11544302, 12615723, 17070520, 20150555, 20542572, 21243522]
RELA+RELB complex induces transcription of [this gene product] [CytReg, ExTRI, GEREDB, TRRUST; PMID 11544302, 12615723, 17070520, 20150555, 20542572, 21243522]
RELB complex induces transcription of [this gene product] [CytReg, ExTRI, GEREDB, TRRUST; PMID 11544302, 12615723, 17070520, 20150555, 20542572, 21243522]
REL+RELA complex induces transcription of [this gene product] [CytReg, ExTRI, GEREDB, TRRUST; PMID 11544302, 12615723, 17070520, 20150555, 20542572, 21243522]
REL+RELB complex induces transcription of [this gene product] [CytReg, ExTRI, GEREDB, TRRUST; PMID 11544302, 12615723, 17070520, 20150555, 20542572, 21243522]
SP1 (Transcription factor Sp1) activates (majority of sources) or inhibits [this gene product] [ARACNe-GTEx, CytReg, ExTRI, NTNU.Curated, TRRUST, DoRothEA confidence A; PMID 17047073, 18701496, 20150555, 21603612, 22415975]
EGR1 (Early growth response protein 1) represses transcription of [this gene product] [ExTRI, GEREDB, TRRUST, DoRothEA confidence D; PMID 14557062, 17932312, 19724854, 23416169]
FOXO1 (Forkhead box protein O1) induces transcription of [this gene product] [CytReg, ExTRI, GEREDB, KEGG, NTNU.Curated, TFactS, TFe, TRRUST, DoRothEA confidence A; PMID 12351634, 15632117, 20200974, 23630076]
FOXO3 (Forkhead box protein O3) induces transcription of [this gene product] [CytReg, DoRothEA-A, ExTRI, IntAct, KEGG, NTNU.Curated, PAZAR, TFactS, TFe, TRRUST, DoRothEA confidence A; PMID 12351634, 12750477, 23630076, 27451907]
IRF1 (Interferon regulatory factor 1) induces transcription of [this gene product] [ARACNe-GTEx, CytReg, ExTRI, HOCOMOCO, TRRUST, DoRothEA confidence A; PMID 15241475, 16172134, 17617740, 21858676]
RELA (Transcription factor p65) activates (majority of sources) or inhibits [this gene product] [GEREDB, TRRUST, DoRothEA confidence D; PMID 11544302, 12615723, 20542572, 21243522]
NFKB1 (Nuclear factor NF-kappa-B p105 subunit) activates (majority of sources) or inhibits [this gene product] [CytReg, RegNetwork, TRED, TRRUST, DoRothEA confidence A; PMID 11544302, 20542572, 21243522]
IRF4 (Interferon regulatory factor 4) represses transcription of [this gene product] [CytReg, ExTRI, NTNU.Curated; PMID 16172134, 22698399]
REL (Proto-oncogene c-Rel) induces transcription of [this gene product] [CytReg, RegNetwork, TRED, DoRothEA confidence D; PMID 11544302, 27132513]
SPI1 (Transcription factor PU.1) induces transcription of [this gene product] [CytReg, ExTRI, GOA, NTNU.Curated, PAZAR, DoRothEA confidence D; PMID 19749795, 28481873]
TP53 (Cellular tumor antigen p53) induces transcription of [this gene product] [ExTRI, NTNU.Curated, RegNetwork, TRED, DoRothEA confidence D; PMID 14623878, 19106633]
FOSB (Protein FosB) induces transcription of [this gene product] [ExTRI, NTNU.Curated; PMID 18644981]
FOXO4 (Forkhead box protein O4) induces transcription of [this gene product] [KEGG, TRRUST, DoRothEA confidence A; PMID 23630076]
FOXP3 (Forkhead box protein P3) regulates transcription of [this gene product] [HTRIdb; PMID 20554955]
HDAC2 (Histone deacetylase 2) represses transcription of [this gene product] [TRRUST; PMID 23630076]
IRF2 (Interferon regulatory factor 2) induces transcription of [this gene product] [CytReg; PMID 15241475]
IRF3 (Interferon regulatory factor 3) induces transcription of [this gene product] [CytReg, ExTRI, NTNU.Curated; PMID 15994827]
IRF5 (Interferon regulatory factor 5) represses transcription of [this gene product] [CytReg; PMID 19028697]
IRF7 (Interferon regulatory factor 7) represses transcription of [this gene product] [CytReg; PMID 22698399]
JUND (Transcription factor JunD) induces transcription of [this gene product] [ExTRI, NTNU.Curated; PMID 18644981]
NAB2 (NGFI-A-binding protein 2) represses transcription of [this gene product] [SIGNOR; PMID 22128144]
NFATC1 (Nuclear factor of activated T-cells, cytoplasmic 1) induces transcription of [this gene product] [CytReg, ExTRI, NTNU.Curated; PMID 21603612]
NFATC2 (Nuclear factor of activated T-cells, cytoplasmic 2) induces transcription of [this gene product] [CytReg; PMID 21603612]
NFATC3 (Nuclear factor of activated T-cells, cytoplasmic 3) induces transcription of [this gene product] [CytReg; PMID 21603612]
NFATC4 (Nuclear factor of activated T-cells, cytoplasmic 4) represses transcription of [this gene product] [CytReg; PMID 21603612]
NFIL3 (Nuclear factor interleukin-3-regulated protein) inhibits (majority of sources) or activates [this gene product] [CytReg, ExTRI, NTNU.Curated, TRRUST, DoRothEA confidence D; PMID 23630076]
NFKBIA (NF-kappa-B inhibitor alpha) represses transcription of [this gene product] [TRRUST; PMID 11544302]
PML (Protein PML) induces transcription of [this gene product] [TRRUST; PMID 15459016]
PPARA (Peroxisome proliferator-activated receptor alpha) induces transcription of [this gene product] [ExTRI, NTNU.Curated; PMID 21846721]
PPARG (Peroxisome proliferator-activated receptor gamma) induces transcription of [this gene product] [CytReg; PMID 21846721]
RUNX1 (Runt-related transcription factor 1) represses transcription of [this gene product] [CytReg, ExTRI, PAZAR, DoRothEA confidence D; PMID 23492767]
RXRA (Retinoic acid receptor RXR-alpha) induces transcription of [this gene product] [CytReg; PMID 21846721]
SMAD4 (SMAD family member 4) induces transcription of [this gene product] [ExTRI, NTNU.Curated; PMID 18644981]
SPIB (Transcription factor Spi-B) induces transcription of [this gene product] [CytReg; PMID 22698399]
STAT1 (Signal transducer and activator of transcription 1-alpha/beta) represses transcription of [this gene product] [ARACNe-GTEx, CytReg, ExTRI, PAZAR, DoRothEA confidence D; PMID 17617740]
STAT5B (Signal transducer and activator of transcription 5B) induces transcription of [this gene product] [CytReg; PMID 24497979]
TP63 (Tumor protein 63) induces transcription of [this gene product] [CytReg; PMID 27132513]
hsa-miR-145 targets the mRNA of [this gene product] [ncRDeathDB; PMID 20230625, 20588276]
hsa-miR-145-3p targets the mRNA of [this gene product] [ncRDeathDB; PMID 20230625, 20588276]
hsa-miR-221 targets the mRNA of [this gene product] [miRTarBase, ncRDeathDB; PMID 18246122, 19767219]
hsa-miR-133a-3p targets the mRNA of [this gene product] [ncRDeathDB; PMID 25132116]
hsa-miR-133a-5p targets the mRNA of [this gene product] [ncRDeathDB; PMID 25132116]
hsa-miR-137-3p targets the mRNA of [this gene product] [ncRDeathDB; PMID 25132116]
hsa-miR-185 targets the mRNA of [this gene product] [ncRDeathDB; PMID 20603620]
hsa-miR-185-3p targets the mRNA of [this gene product] [ncRDeathDB; PMID 20603620]
hsa-miR-221* targets the mRNA of [this gene product] [ncRDeathDB; PMID 19767219]
hsa-miR-222-3p targets the mRNA of [this gene product] [miRTarBase; PMID 18246122]
hsa-miR-26a-1* targets the mRNA of [this gene product] [ncRDeathDB; PMID 20230625]
hsa-miR-26a-5p targets the mRNA of [this gene product] [ncRDeathDB; PMID 20230625]
hsa-miR-34a targets the mRNA of [this gene product] [ncRDeathDB; PMID 22161761]
hsa-miR-34a* targets the mRNA of [this gene product] [ncRDeathDB; PMID 22161761]
hsa-miR-384 targets the mRNA of [this gene product] [ncRDeathDB; PMID 20230625]
hsa-miR-449 targets the mRNA of [this gene product] [ncRDeathDB; PMID 25132116]
Binding partners, no direction known: ACP5 [HPRD, SPIKE; PMID 16169070]; FADD [HINT, InnateDB, SPIKE, Wang; PMID 10894160, 10894161, 12198154, 16227629, 16801533, 19427028, 20097879, 21459798, 21525171, 21822306, 22266862, 23678861, 17145710]; FOXO6 [KEGG]; [this gene product] [HINT, HPRD; PMID 10485660, 10549288, 10651627, 10893238, 15110168, 25043603, 26457518]

Intercellular roles and location: cell surface, cell surface ligand, extracellular, intracellular, ligand, plasma membrane, secreted, transmembrane, transmembrane predicted

Target: TNFSF10
Identifier: P50591
Protein name: Tumor necrosis factor ligand superfamily member 10